PRF1 (perforin 1 (pore forming protein))
Signalling relations curated in SPIKE. Organism: Homo sapiens.

- Interacts with: DDX24 (IP) [PMID 16169070]; GZMB (IP) [PMID 11911826]; SRGN (IP) [PMID 11911826]